MNXR112655: R09218

Reaction: Phenanthrene-4,5-dicarboxylate = Pyrene-4,5-dione
Not balanced or not checked.
Compounds:
- Phenanthrene-4,5-dicarboxylate (MNXM9011; chebi:81603), C16H10O4, charge 0, SMILES O=C(O)C1=CC=CC2=C1C1=C(C=CC=C1C(=O)O)C=C2
- Pyrene-4,5-dione (MNXM9068; chebi:81602), C16H8O2, charge 0, SMILES O=C1C(=O)C2=CC=CC3=C2C2=C(C=CC=C12)C=C3
EC numbers: 1.6.-.-

The same reaction in each source database:
- KEGG R09218: Pyrene-4,5-dione <=> Phenanthrene-4,5-dicarboxylate
- ModelSEED rxn16080 (R09218): Pyrene-4,5-dione = Phenanthrene-4,5-dicarboxylate
